Organism: Burkholderia cenocepacia (strain ATCC BAA-245 / DSM 16553 / LMG 16656 / NCTC 13227 / J2315 / CF5610) (Burkholderia cepacia (strain J2315))

Sub-pathway: L-kynurenine from L-tryptophan
Step 1 of 2: Tryptophan 2,3-dioxygenase, gene kynA (BceJ2315_27300), UniProt B4E9J1, EC 1.13.11.11
  L-tryptophan + O2 = N-formyl-L-kynurenine [RHEA:24536]
  Cofactors: heme
  Evidence for the pathway: by sequence model
Step 2 of 2: Kynurenine formamidase, gene kynB (BceJ2315_27280), UniProt B4E9I9, EC 3.5.1.9
  N-formyl-L-kynurenine + H2O = L-kynurenine + formate + H(+) [RHEA:13009] PMID:24942958
  Cofactors: Zn(2+)
  Function: Catalyzes the hydrolysis of N-formyl-L-kynurenine to L-kynurenine, the second step in the kynurenine pathway of tryptophan degradation.
  Evidence for the pathway: by sequence model

Pathway: L-tryptophan degradation via kynurenine pathway (amino-acid degradation) in Burkholderia cenocepacia (strain ATCC BAA-245 / DSM 16553 / LMG 16656 / NCTC 13227 / J2315 / CF5610) (Burkholderia cepacia (strain J2315)).
